Reaction: 3,4-Dihydroxybenzoate <-> Gallate (SABIO-RK)
Pathways: Benzoate degradation
KEGG Reaction: R01637